Ethylene biosynthesis pathway
Ethylene and Metal Stress: Small Molecule, Big Impact. Els Keunen, et al. Front Plant Sci. 2016;7:23. PMC4735362, F1

Ethylene biosynthesis pathway. The amino acid methionine is converted to S-adenosyl-methionine (SAM) by SAM synthetase (1), which requires ATP. Using SAM as a substrate, 1-aminocyclopropane-1-carboxylic acid (ACC) is produced by ACC synthase (ACS) (2). This also releases 5′-methylthioadenosine (MTA), which is recycled back to methionine via the so-called “Yang cycle.” Finally, ACC is oxidized by ACC oxidase (ACO) (3) to produce ethylene, CO2 and cyanide (HCN). In addition, ACC can be converted to its major conjugate 1-malonyl-ACC (MACC) using malonyl-CoA. It can also react with GSH to form γ-glutamyl-ACC (GACC) or with JA to produce jasmonyl-ACC (JA-ACC).
